Candidate Homo sapiens genes, from OCR of the figure and alias matching: BAK1, BIN2

Caption: Molecular components of brassinosteroid (BR) signaling and their crosstalk with vascular regulatory pathways.(a) Schematic model illustrating how BR signaling modulates procambial divisions. Through the canonical pathway, BR signaling negatively regulates cytokinin responses. BR‐mediated modulation of procambium activity is regulated non‐cell‐autonomously by BR signaling in the epidermis, as reduced BR signaling in the epidermis can lead to overactivation of BR signaling in the stele. Moreover, BRI1 regulates procambial divisions through a non‐canonical pathway involving RLP44 and the phytosulfokine (PSK) receptor. BRI1 promotes the expression of RLP44, which acts as a scaffold protein enhancing the formation of complexes between the PSK receptor or BRI1 and their co‐receptor BAK1. RLP44 can still form a complex with bri1 mutant cnu44 and partially activate the canonical BR pathway but fails to interact with the PSK receptor, preventing regulation of procambial divisions. Although drawn in procambial or xylem cells for clarity, the molecular regulators shown influence both (pro)cambial and xylem fate decisions.(b) In the protophloem, BR signaling is required for both protophloem cell divisions and differentiation. In dividing cells, accumulation of OPS/OPL2 in the upper daughter cells leads to elevated BR signaling, which promotes the expression of cell wall organization‐related genes. In contrast, BR signaling is reduced in the lower daughter cells, where DWF4 expression is high. BR perception and signaling also regulate protophloem differentiation via the canonical pathway and are hypothesized to antagonize the CLE45‐BAM3 signaling pathway, which represses protophloem differentiation. These processes are regulated by OPS, which modulates BIN2 activity and the formation of the BAM3‐CLV2/CRN receptor complex, and by BRX, which promotes BR biosynthesis and inhibits CLE45‐BAM3 signaling.(c) During secondary vascular development, BRs promote xylem formation in a dose‐dependent manner, whereas TDIF suppresses it via the TDR/PXY signaling pathway. This antagonism likely converges on shared regulators (GSK3–BES1/BZR1), though the involvement of multiple GSKs and BZR factors complicates our understanding of the crosstalk
Paper: Specificity of brassinosteroid perception and its integration at signaling crossroads in vascular development. Noel Blanco‐Touriñán, et al. Plant J. 2025 Nov 14;124(3). PMC12616787, F2
Pathway figure: Molecular components of brassinosteroid (BR) signaling and their crosstalk with vascular regulatory pathways
